Organisms with evidence: Escherichia coli str. K-12 substr. MG1655, Homo sapiens, Saccharomyces cerevisiae S288C, Trypanosoma vivax, Drosophila melanogaster, Arabidopsis thaliana, Rattus norvegicus, Mus musculus
Source: MetaCyc

Steps:
1. GMP + H2O => guanosine + phosphate (EC 3.1.3.5)
   enzyme: 5'-GMP-nucleotidase, gene not recorded (protein 5'-nucleotidase); activated by Mg2+, Cu2+; inhibited by Cd2+, Pb2+, phosphate, cyclic-GMP (competitive), cyclic-AMP (competitive), adenosine (noncompetitive)
   enzyme: guanosine-5'-phosphate phosphohydrolase [Escherichia coli], encoded by yrfG (b3399); cofactors: Mg2+; located in cytosol
   enzyme: GMP 5'-nucleotidase [Homo sapiens], encoded by NT5C2 (P49902)
   enzyme: 5'-GMP-nucleotidase [Saccharomyces cerevisiae], encoded by PHM8 (YER037W)
2. guanosine + H2O => D-ribofuranose + guanine (EC 3.2.2.1)
   enzyme: guanosine deaminase, gene not recorded
   enzyme: guanosine nucleosidase, gene not recorded (protein purine nucleosidase)
   enzyme: guanosine nucleosidase [Trypanosoma vivax], encoded by F311701 (Q9GPQ4)
3. H+ + H2O + guanine => ammonium + xanthine (EC 3.5.4.3)
   enzyme: guanine deaminase [Escherichia coli], encoded by guaD (b2883); cofactors: Zn2+; inhibited by o-phenanthroline; located in cytosol
   enzyme: guanine deaminase, gene not recorded
   enzyme: guanine deaminase [Drosophila melanogaster], encoded by DhpD (CG18143); inhibited by guanosine, adenine, lumazine, allopurinol, fluoride, p-chloromercuribenzoate, adenosine
   enzyme: guanine deaminase [Homo sapiens], encoded by GDA (Q9Y2T3); cofactors: Zn2+; activated by Mn2+; inhibited by 5-amino-4-imidazolecarboxyamide (competitive), p-hydroxymercuribenzoate (noncompetitive)
   enzyme: guanine deaminase, gene not recorded; inhibited by Zn2+
4. xanthine + NAD+ + H2O <=> urate + NADH + H+ (EC 1.17.1.4)
   enzyme: xanthine dehydrogenase [Arabidopsis thaliana], encoded by XDH1 (At4g34890); inhibited by potassium cyanide, allopurinol, p-hydroxymercuribenzoate
   enzyme: xanthine dehydrogenase [Homo sapiens], encoded by XDH (P47989), XDH
   enzyme: xanthine:NAD+ oxidoreductase, gene not recorded (protein xanthine dehydrogenase subunit); cofactors: Se0, FAD, MoO2-molybdopterin cofactor, Fe3+
   enzyme: xanthine dehydrogenase [Rattus norvegicus], encoded by Xdh (P22985); cofactors: a [2Fe-2S] iron-sulfur cluster, MoO2-molybdopterin cofactor, FAD
   enzyme: xanthine dehydrogenase, gene not recorded; cofactors: FMN, Mo2+
   enzyme: xanthine dehydrogenase [Mus musculus], encoded by Xdh (Q00519)
   enzyme: xanthine dehydrogenase, gene not recorded (protein xanthine dehydrogenase α subunit + xanthine dehydrogenase β subunit + xanthine dehydrogenase γ subunit); cofactors: Se0, FAD, an iron-sulfur cluster, MoO2-molybdopterin cofactor; inhibited by hydrogen cyanide
   enzyme: xanthine dehydrogenase, gene not recorded
   enzyme: xanthine:NAD+ oxidoreductase [Escherichia coli], encoded by xdhA (b2866) + xdhB (b2867) + xdhC (b2868); cofactors: cytidylyl molybdenum cofactor

Genes (13): yrfG, NT5C2, PHM8, F311701, guaD, DhpD, GDA, XDH1, XDH, Xdh, xdhA, xdhB, xdhC

The pathway described above is: guanosine nucleotides degradation II

Identifier: PWY-6606
Pathway class: Guanosine Nucleotide Degradation
Part of: superpathway of guanosine nucleotides degradation (plants)
Expected taxonomic range: Fungi; Embryophyta
